# PAK1, PAK2 complex

Organism: Homo sapiens

## Subunits
Serine/threonine-protein kinase PAK 1 (PAK1, UniProt Q13153), EC 2.7.11.1. The activated kinase acts on a variety of targets. Likely to be the GTPase effector that links the Rho-related GTPases to the JNK MAP kinase pathway. Activated by CDC42 and RAC1. Involved in dissolution of stress fibers and reorganization of focal complexes. Involved in regulation of microtubule biogenesis through phosphorylation of TBCB. Activity is inhibited in cells undergoing apoptosis, potentially due to binding of CDC2L1 and CDC2L2
Serine/threonine-protein kinase PAK 2 (PAK2, UniProt Q13177), EC 2.7.11.1. The activated kinase acts on a variety of targets. Phosphorylates ribosomal protein S6, histone H4 and myelin basic protein. Full length PAK 2 stimulates cell survival and cell growth. The process is, at least in part, mediated by phosphorylation and inhibition of pro-apoptotic BAD. Caspase- activated PAK-2p34 is involved in cell death response, probably involving the JNK signaling pathway. Cleaved PAK-2p34 seems to have a higher activity than the CDC42-activated form

## Regulation
Caspase-3 activates (+) PAK1, PAK2 complex
PAK1, PAK2 complex activates (+) Mitogen-activated protein kinase kinase kinase 1 with phosphate